VAX2 (ventral anterior homeobox 2)
Signalling relations curated in SPIKE. Organism: Homo sapiens.

Downstream: VAX2 inhibits (-) PAX6 by transcription regulation. In the optic vesicle [Mui 2005, PMID 15905411]